ALOX12B (Homo sapiens): relations recorded in HumanCyc
These relations were computed from reaction records, so a cited paper may support only one of the underlying steps.

ALOX12B catalyses a step that follows the step catalysed by FAAH [PMID 9122178, 9618483, 9822713, 17015445, 19926788]; FAAH2 [PMID 9618483, 17015445]; PNPLA1 [PMID 9618483, 28248318].
ALOX12B catalyses a step that precedes the step catalysed by ALOXE3 [PMID 9618483, 12881489, 15629692, 21558561, 26370990]; GPX1 [PMID 6816802, 8428933, 9618483, 11115402]; GPX2 [PMID 6816802, 8428933, 9618483, 11115402].
ALOX12B controls consumption of arachidonate [PMID 9618483].
ALOX12B controls production of 12(R)-HPETE(1-) [PMID 9618483].